MYB2 regulon
Arabidopsis thaliana, ATRM (Arabidopsis Transcriptional Regulatory Map)

Regulator gene: AT2G47190, myb domain protein 2

Activated targets (2):
- ADH1 (AT1G77120), alcohol dehydrogenase 1: PMID 12509522, 10938799, 16027132, 15122027, 9611167, 15560794, 18441225
- RD22 (AT5G25610), BURP domain-containing protein: PMID 18711121, 12509522, 12679534, 9368419, 12045276, 17075077, 15548743, 12417701, 15208388, 15316114
